Organism: Homo sapiens

Steps in order:

1. Phosphorylation
Reaction: PIP2 => PIP3
Location: plasma membrane (intrinsic to internal side of plasmamembrane)
Catalysed by: p110 [extrinsic component of cytoplasmic side of plasma membrane]
Where:
  PIP2 = 1-phosphatidyl-1D-myo-inositol 4,5-bisphosphate
  PIP3 = 1-phosphatidyl-1D-myo-inositol 3,4,5-trisphosphate
  p110: any of PIK3CD, PIK3CB, PIK3CA
Evidence (PubMed): 17641274, 16307172, 17373657, 15734146
Followed by: step 2, step 3

2. Binding
Reaction: Akt [cytosol] + PIP3 [plasma membrane (intrinsic to internal side of plasmamembrane)] => PIP3:Akt {form 1} [plasma membrane]
Where:
  Akt: family of Homo sapiens AKT1, AKT3, AKT2; Caenorhabditis elegans akt-1; Drosophila melanogaster Akt
  PIP3:Akt {form 1} = complex of PIP3, Akt
Evidence (PubMed): 17641274, 17373657
Followed by: step 4

3. Binding
Reaction: PIP3 [plasma membrane (intrinsic to internal side of plasmamembrane)] + PDK1 [cytosol] => PIP3:PDK1 {form 1} [plasma membrane]
Where:
  PDK1: family of Homo sapiens PDPK1; Caenorhabditis elegans pdk-1; Drosophila melanogaster Pdk1
  PIP3:PDK1 {form 1} = complex of PDK1, PIP3
Evidence (PubMed): 17641274, 17373657, 15734146
Followed by: step 4

4. Phosphorylation
Reaction: Akt => Akt_p {phosphorylated at 308}
Location: extrinsic component of cytoplasmic side of plasma membrane
Catalysed by: PDK1
Where:
  Akt_p: family of Homo sapiens AKT1, AKT3, AKT2; Caenorhabditis elegans akt-1; Drosophila melanogaster Akt
Evidence (PubMed): 12169433, 17641274, 17373657, 15734146

Genes (7): AKT1, AKT2, AKT3, PDPK1, PIK3CA, PIK3CB, PIK3CD
Drosophila melanogaster genes: Akt, Pdk1
Caenorhabditis elegans genes: akt-1, pdk-1

Pathway: AKT(PKB) activation signaling ( Insulin receptor signaling )
INOH (Pathway Commons 12) IEV_0001484

Evidence (PubMed): 17641274